Adenosylcobalamin biosynthesis in Nitrosomonas europaea (strain ATCC 19718 / CIP 103999 / KCTC 2705 / NBRC 14298)

Class: Cofactor biosynthesis

Sub-pathway: precorrin-2 from uroporphyrinogen III
Step 1 of 1: Siroheme synthase, gene cysG (NE0532), UniProt Q820Q4, EC 2.1.1.107, 1.3.1.76, 4.99.1.4
  uroporphyrinogen III + 2 S-adenosyl-L-methionine = precorrin-2 + 2 S-adenosyl-L-homocysteine + H(+) [RHEA:32459]
  precorrin-2 + NAD(+) = sirohydrochlorin + NADH + 2 H(+) [RHEA:15613]
  siroheme + 2 H(+) = sirohydrochlorin + Fe(2+) [RHEA:24360]
  Evidence for the pathway: by sequence model

Sub-pathway: sirohydrochlorin from precorrin-2
Step 1 of 1: Siroheme synthase, gene cysG (NE0532), UniProt Q820Q4, EC 2.1.1.107, 1.3.1.76, 4.99.1.4
  uroporphyrinogen III + 2 S-adenosyl-L-methionine = precorrin-2 + 2 S-adenosyl-L-homocysteine + H(+) [RHEA:32459]
  precorrin-2 + NAD(+) = sirohydrochlorin + NADH + 2 H(+) [RHEA:15613]
  siroheme + 2 H(+) = sirohydrochlorin + Fe(2+) [RHEA:24360]
  Function: Multifunctional enzyme that catalyzes the SAM-dependent methylations of uroporphyrinogen III at position C-2 and C-7 to form precorrin-2 via precorrin-1. Then it catalyzes the NAD-dependent ring dehydrogenation of precorrin-2 to yield sirohydrochlorin. Finally, it catalyzes the ferrochelation of sirohydrochlorin to yield siroheme.
  Evidence for the pathway: by sequence model
